A KEGG ortholog group

Pathways:
* Protein export (map03060)
* Protein processing in endoplasmic reticulum (map04141)
* Phagosome (map04145)
* Peroxisome - yeast (map04149)
* Vibrio cholerae infection (map05110)

Functional classification:
* KEGG Orthology (KO) > Brite Hierarchies > Protein families: genetic information processing > Membrane trafficking
* KEGG Orthology (KO) > Brite Hierarchies > Protein families: signaling and cellular processes > Secretion system
* Membrane trafficking > Endoplasmic reticulum (ER) - Golgi transport > Others > SEC61 complex
* Secretion system > Sec (secretion) system > Eukaryotic Sec-SRP protein

Name of this ortholog: protein transport protein SEC61 subunit gamma and related proteins
KEGG ortholog K07342
Symbol: SEC61G, SSS1, secE

Genes in model organisms:
* Homo sapiens (human): SEC61G
* Mus musculus (house mouse): Gm10144, Gm15266, Gm30534, Gm16261, Sec61g
* Drosophila melanogaster (fruit fly): CG13426, Sec61gamma, CG8860
* Caenorhabditis elegans (nematode): sec-61.G
* Saccharomyces cerevisiae (budding yeast): SSS1
* Arabidopsis thaliana (thale cress): AT3G48570, AT4G24920, AT5G50460
* Rattus norvegicus (rat): Sec61gl2, Sec61gl4, Sec61gl5, Sec61gl3, 120100624, 134478824, Sec61g
* Danio rerio (zebrafish): sec61g
* Schizosaccharomyces pombe (fission yeast): sss1
* Oryza sativa japonica (Japanese rice): OsJ_05608, 4341707

Cross-references:
* COG: COG2443
* TC: 3.A.5.7 3.A.5.8 3.A.5.9

References:
* Wiertz EJ et al. Sec61-mediated transfer of a membrane protein from the endoplasmic reticulum to the proteasome for destruction. Nature 384:432-8 (1996) PMID:8945469
* Falcone D et al. Stability and function of the Sec61 translocation complex depends on the Sss1p tail-anchor sequence. Biochem J 436:291-303 (2011) doi:10.1042/BJ20101865
* Rapoport TA. Protein translocation across the eukaryotic endoplasmic reticulum and bacterial plasma membranes. Nature 450:663-9 (2007) doi:10.1038/nature06384
